isosilybin A
Homo sapiens, Comparative Toxicogenomics Database, MeSH C523198

Isosilybin A results in decreased expression of protein:
- CCNA1, CCNB1, CCND1, CCND3, CCNE1, CDC25A, CDC25B, CDC25C, CDK1, CDK2, CDK4, SKP2 (PMID 18435416)

Isosilybin A results in increased expression of protein:
- ABCA1 (PMID 26729088)
- CDKN1B (PMID 18435416)

Isosilybin A results in increased phosphorylation of protein:
- CHEK2 (PMID 18435416)

Interactions in context:
- isosilybin A promotes the reaction [APOA1 protein results in increased secretion of Cholesterol] (PMID 26729088)
- isosilybin A binds to and results in decreased activity of PTPN1 protein (PMID 30160205)

Effects on cell and tissue processes:
- isosilybin A results in increased negative regulation of cell population proliferation, in Prostate, PC-3 Cells (PMID 18435416)
- isosilybin A results in increased negative regulation of mitotic cell cycle, in Prostate, PC-3 Cells (PMID 18435416)
- isosilybin A promotes the reaction [[APOA1 protein results in increased positive regulation of cholesterol efflux] which results in increased secretion of Cholesterol], in Macrophages, THP-1 Cells (PMID 26729088)
